# GOLGA3
Type: protein
Organism: Homo sapiens
Identifier: Q08378
Protein name: Golgin subfamily A member 3

Curated causal relations that act on it:
1. MAP3K11 (Mitogen-activated protein kinase kinase kinase 11) up-regulates the activity of GOLGA3 by phosphorylation.
  Evidence (PMID 14734651; Homo sapiens): In vitro kinase assays demonstrated that MLK3 directly phosphorylates golgin-160 in the N-terminal head region between residues 96 and 259.